EC 6.1.1.21, histidine---tRNA ligase (SABIO-RK enzyme)
Other names: L-histidine:tRNAHis ligase (AMP-forming); histidyl-tRNA synthetase; histidyl-transfer ribonucleate synthetase; histidine translase
Class: Ligases > Forming carbon-oxygen bonds > Ligases forming aminoacyl-tRNA and related compounds

Reactions measured:
- ATP + L-Histidine + tRNA(His) <-> Diphosphate + AMP + L-Histidyl-tRNA(His)